Regulon: Zur regulon
Species: Listeria monocytogenes EGD-e
Database: RegPrecise 3
Biological process: Zinc homeostasis
Effector: Zinc ion, (Zn2+)
Regulator family: FUR
Regulator locus tag: lmo1445
Regulog: Zur - Listeriaceae
Regulator type: Transcription factor
Regulation mode: repressor
Size: 8 genes in 4 operons
Method: comparative genomics reconstruction; positions are relative to the first gene's start codon

Regulated operons:
Operon znuA-znuC-znuB
  Sites: CAAATAAGAATTATTACGTTTTG at -97 (score 5.8); TAAATCGTAATCATTACGAAAAA at -34 (score 6.1)
  znuA (lmo0153): Zinc ABC transporter, periplasmic-binding protein ZnuA
  znuC (lmo0154): Zinc ABC transporter, ATP-binding protein ZnuC
  znuB (lmo0155): Zinc ABC transporter, inner membrane permease protein ZnuB
Operon znuA2
  Sites: TAAATCGTAATTGCTACGATTCG at -69 (score 5.6); TAAACAAGAATTATTTCGATTTA at -37 (score 5.6)
  znuA2 (lmo1671): Zinc ABC transporter, periplasmic-binding protein ZnuA
Operon znuC2-znuB2-zur
  Site: TAATTCGAAGTAATTACGATTTA at -89 (score 6.2)
  znuC2 (lmo1447): Zinc ABC transporter, ATP-binding protein ZnuC
  znuB2 (lmo1446): Zinc ABC transporter, inner membrane permease protein ZnuB
  zur (lmo1445): Zinc homeostasis transcriptional regulator Zur, Fur family
Operon rpsN2
  Site: TAAATCGGAATGATTATTATTTA at -39 (score 6.3)
  rpsN2 (lmo1882): SSU ribosomal protein S14p
